Curated chemical-gene interactions, Comparative Toxicogenomics Database
Organism: Homo sapiens

Effects on cell and tissue processes:
- the compound analog results in increased apoptotic process, in Hep G2 Cells (PMID 31747558)
- the compound analog results in increased apoptotic process, in HT29 Cells (PMID 31747558)
- the compound results in increased apoptotic process, in Hep G2 Cells (PMID 31747558)
- the compound results in increased apoptotic process, in HT29 Cells (PMID 31747558)
- the compound analog results in decreased cellular metabolic process, in Hep G2 Cells (PMID 31747558)
- the compound analog results in decreased cellular metabolic process, in HT29 Cells (PMID 31747558)
- the compound results in decreased cellular metabolic process, in Hep G2 Cells (PMID 31747558)
- the compound results in decreased cellular metabolic process, in HT29 Cells (PMID 31747558)
- the compound results in decreased cellular metabolic process, in Fibroblasts (PMID 31747558)
- the compound analog results in decreased lysosomal membrane organization, in Hep G2 Cells (PMID 31747558)
- the compound analog results in decreased lysosomal membrane organization, in HT29 Cells (PMID 31747558)

Compound: longicalycinin A (MeSH C502855)
